MNXR131902: purine-nucleoside phosphorylase

Reaction: inosine + adenine = adenosine + hypoxanthine
Mass and charge balanced.
Compounds:
- inosine (MNXM1103335; chebi:17596), C10H12N4O5, charge 0, SMILES OC[C@H]1O[C@@H](N2C=NC3=C2N=CN=C3O)[C@H](O)[C@@H]1O
- adenine (MNXM168; chebi:16708), C5H5N5, charge 0, SMILES NC1=C2N=CNC2=NC=N1
- adenosine (MNXM1105760; chebi:16335), C10H13N5O4, charge 0, SMILES NC1=NC=NC2=C1N=CN2[C@@H]1O[C@H](CO)[C@@H](O)[C@H]1O
- hypoxanthine (MNXM732487; chebi:17368), C5H4N4O, charge 0, SMILES O=C1NC=NC2=C1NC=N2
EC numbers: 2.4.2.1 (purine-nucleoside phosphorylase); 2.4.2.5 (nucleoside ribosyltransferase)

The same reaction in each source database:
- MetaCyc RXN-22628: inosine + adenine <=> adenosine + hypoxanthine
- SABIO-RK 13271: Adenine + Inosine = Hypoxanthine + Adenosine
